YNCD0022C (SGD:S000006767)
Organism: Saccharomyces cerevisiae S288C
Type: Gene Ontology causal activity model

Annotated activities:
- YNCD0022C acts in translational elongation [curator inference: PMID 9023104]
- YNCD0022C has triplet codon-amino acid adaptor activity [match to sequence model: PMID 9023104]
Other statements:
- YNCD0022C (located in cytosol) [curator inference: PMID 9023104]